Pathway figure: Genetics of Diabetes: What We Can Learn from Drosophila
Paper: The Genetics of Diabetes: What We Can Learn from Drosophila. Francesco Liguori, et al. Int J Mol Sci. 2021 Oct;22(20):11295. PMC8541427, F4
Text mining of the figure suggests these Drosophila melanogaster genes: InR, chico, Lnk, Pten, gs, Pdk1, sgg, S6k, Akt, Tsc1, Rheb, tor, mTor, foxo
Text mining of the figure suggests these Homo sapiens genes: PTEN, PDK1, TSC1, TSC2, RHEB
Text mining of the figure suggests these Mus musculus genes: Pten, gs, Gs, Pdk1, Tsc1, Tsc2, Rheb, tor

Caption: The Drosophila insulin signaling pathway, a simplified schematic representation. The Drosophila insulin-like peptides (DILP1-7) bind to insulin-like receptor (InR), which recruits the docking proteins Chico and Lnk. These proteins activate PI3K which converts PIP2 to PIP3 in the plasma membrane. The production of PIP3 is negatively regulated by PTEN and Susi. PIP3 recruits two kinases, PDK1 and Akt, to the plasma membrane enabling PDK1 to phosphorylate Akt. Akt mediates several signaling pathways essential for cell growth and survival, by acting on several downstream substrates, such as the transcription factor Foxo involved in metabolism and stress responses, the Tsc1/Tsc2 complex, an inhibitor of the Tor signaling pathway and essential regulator of growth and metabolism, and Sgg whose inactivation promotes the activity of glycogen synthase (GS). was created with BioRender.com (https://app.biorender.com, accessed on 15 September 2021).
